Pathway: menaquinone biosynthesis
Organism: Francisella philomiragia subsp. philomiragia (strain ATCC 25017 / CCUG 19701 / FSC 153 / O#319-036)

Class: Quinol/quinone metabolism

Sub-pathway: menaquinol from 1,4-dihydroxy-2-naphthoate
Step 2 of 2: Ubiquinone/menaquinone biosynthesis C-methyltransferase UbiE, gene ubiE (Fphi_0382), UniProt B0TZP1, EC 2.1.1.163, 2.1.1.201
  a 2-demethylmenaquinol + S-adenosyl-L-methionine = a menaquinol + S-adenosyl-L-homocysteine + H(+) [RHEA:42640]
  a 2-methoxy-6-(all-trans-polyprenyl)benzene-1,4-diol + S-adenosyl-L-methionine = a 5-methoxy-2-methyl-3-(all-trans-polyprenyl)benzene-1,4-diol + S-adenosyl-L-homocysteine + H(+) [RHEA:28286]
  Evidence for the pathway: by sequence model
